CDK2
Organism: Homo sapiens
Identifier: P24941
Protein name: Cyclin-dependent kinase 2

Regulation collected from pathway and interaction resources:
CCNA2 (Cyclin-A2) activates CDK2 [BioGRID, CancerCellMap, Cui2007, DIP, HINT, HPRD, IntAct, KEGG, Lit-BM-17, NetPath, SPIKE, Wang; PMID 11377199, 11983168, 12044161, 12244298, 12941338, 14656438, 15189033, 15455144, 16290148, 7630397, 10924145, 10559988, 10930425, 24358021, 11141566, 12191604, 12501191, 12869192, 15239650, 15469821, 15713378, 15828833, 15890360, 16096642, 16209941, 16325401, 16431923, 16492568, 16707497, 16942020, 16997559, 17051658, 17095507, 17254966, 17570665, 18177895, 18835709, 18929484, 19097791, 19472269, 19483727, 19603809, 20141146, 20146435, 20153204, 21241890, 22921070, 23252711, 23301767, 24304238, 25852190, 26320860, 26496610, 27090615, 28005359, 28039837, 30943029, 30976006, 31309634, 33422522, 33536622, 33711765, 33961781, 34288692, 35271311, 35749742, 36931035, 37400515, 7553852, 8397207, 8475101, 8662825, 8684460, 8756328, 9632134, 11907280, 11940657, 12853968, 15557281, 15647383, 17361108, 18471975, 19631451, 19773423, 20733051, 21447625, 23455922, 23602568, 24302728, 25669885, 26186194, 8463339, 9380407, 9660939, 9716181, 9724724, 10477583, 17145710]
CDKN1B (Cyclin-dependent kinase inhibitor 1B) inhibits CDK2 [BioGRID, HINT, HPRD, InnateDB, IntAct, Lit-BM-17, NetPath, SIGNOR, SPIKE, Wang; PMID 10323868, 10393546, 11940657, 12042314, 15355997, 15469821, 15619620, 15652749, 15890360, 16326706, 17053782, 17254966, 17254967, 17418410, 17671428, 17698606, 21423803, 24358021, 25852190, 26496610, 28666995, 30976006, 31822694, 33422522, 33536622, 33961781, 34591612, 35271311, 37400515, 8684460, 9192873, 9724724, 9736735, 12972555, 25241761, 10198259, 10585280, 12417722, 12529437, 12800980, 15557281, 15647383, 16782892, 18285702, 18615582, 18850315, 19631451, 21439954, 23455922, 23602568, 26186194, 26450989, 27175940, 8978686, 9218599, 9311993, 9380407, 9632134, 9658399, 9660939, 10809788, 17409098, 16189514]
CDKN1A (Cyclin-dependent kinase inhibitor 1) activates or inhibits CDK2 [BioGRID, CancerCellMap, Cui2007, HINT, HPRD, InnateDB, IntAct, Lit-BM-17, MPPI, NetPath, SIGNOR, SPIKE, Wang; PMID 10874474, 10918595, 25483090, 9284048, 12144826, 11302688, 12361598, 12839982, 15890360, 16765349, 16962592, 17418410, 17698606, 20839231, 23007395, 23737759, 24218572, 24358021, 26496610, 30833792, 33961781, 7780738, 8242751, 8641969, 8756624, 9284049, 9467962, 9546435, 9736735, 9840943, 15232106, 25241761, 25416956, 10022118, 10878006, 11477082, 12383116, 12417722, 12800980, 12949733, 13678583, 15557281, 15647383, 18850315, 20102411, 20587660, 23443559, 23455922, 23602568, 26186194, 8622677, 9218599, 9380407, 9464540, 9472014, 9632134, 9658399, 9660939, 9858587, 16982699, 16189514, 9858545]
CDK2 (Cyclin-dependent kinase 2) activates CDK2 [HINT, HPRD, HPRD-phos, Kinexus, NetPath, SIGNOR, iPTMnet; PMID 10559988, 11141566, 12044161, 12244298, 12501191, 12941338, 14656438, 15189033, 15239650, 15455144, 15713378, 15828833, 16290148, 16325401, 16492568, 16669651, 16942020, 16997559, 17051658, 17095507, 17353931, 17361108, 17570665, 17804748, 18574471, 18790752, 18835709, 18929484, 19472269, 19603809, 20141146, 20146435, 20153204, 20851342, 21565702, 22292676, 22921070, 23252711, 23301767, 24304238, 26320860, 27090615, 28005359, 28039837, 28666995, 30472117, 31309634, 33422522, 35749742, 7630397, 8756328, 16497976, 17192257, 15671017, 10477583, 10542199, 10809788, 10962581, 12144826]
CDK7 (Cyclin-dependent kinase 7) activates (majority of sources) or inhibits CDK2 [ACSN, Cui2007, DIP, HINT, HPRD, HPRD-phos, IntAct, Kinexus, PhosphoPoint, PhosphoSite, REACH, RLIMS-P, SIGNOR, Sparser, Wang, dbPTM, iPTMnet, phosphoELM; PMID 11900249, 11959850, 12648680, 15703371, 16697054, 17386261, 17884153, 19667075, 19809470, 19847258, 7533895, 15530371, 16327805, 10393546, 11113184, 15282296, 16191191, 23064645, 7629134, 8647086, 8692842, 14597612, 18452278, 18767875, 20068231, 10085115, 11532001, 15302935, 15671017, 8393783, 8443411, 93010995, 11840777, 14551212, 19056339, 25271736, 25788262, 7880532, 8069918, 9244189, 1396589, 16325401, 17095507, 17192257, 17570665, 19690332, 20147522, 20360007, 21565702]
WEE1 (Wee1-like protein kinase) inhibits (majority of sources) or activates CDK2 [ACSN, HINT, HPRD, HPRD-phos, Kinexus, PhosphoPoint, PhosphoSite, REACH, RLIMS-P, Reactome, SIGNOR, Sparser, Wang, dbPTM, iPTMnet, phosphoELM; PMID 15279786, 17303408, 17660363, 18590585, 7575488, 19858290, 20360007, 9268380, 16497976, 17016520, 17389395, 18212344, 18452278, 18691976, 19664994, 7743995, 12912980, 12972555, 1396589, 15144186, 15302935, 15659558, 12181445, 13678583, 15632290, 17545210, 26240362, 34156324, 10896159, 11029659, 11585773, 16177568, 20462953, 20465818, 21900495, 22999936, 24419005, 24927813, 25361894, 25458954, 30266203, 31760882, 33335095, 17095507, 17192257, 18083107, 19369195, 19534553, 19690332]
CCNE1 (G1/S-specific cyclin-E1) activates CDK2 [BioGRID, CancerCellMap, Cui2007, DIP, HINT, HPRD, IntAct, KEGG, NetPath, SIGNOR, SPIKE, Wang; PMID 10827081, 15004009, 17970072, 21372285, 28137908, 12144826, 19470470, 24358021, 10330164, 10359664, 11433299, 15469821, 15660127, 15735718, 15980415, 16096642, 16223725, 16431923, 17254967, 21092281, 21241890, 23853094, 25852190, 27496135, 33961781, 34110834, 35271311, 36923916, 7799941, 8560263, 8647086, 8662825, 8756624, 9632134, 9840943, 1388288, 14536078, 10477583, 10809788, 10962581, 8643455, 23437375, 17145710]
CDK20 (Cyclin-dependent kinase 20) activates CDK2 [HPRD, HPRD-phos, Kinexus, PhosphoPoint, PhosphoSite, SIGNOR, dbPTM, iPTMnet, phosphoELM; PMID 14597612, 18452278, 18767875, 20068231, 10085115, 11113184, 11532001, 15302935, 15671017, 8443411, 93010995, 10931829, 11959850, 12359725, 12417722, 12475985, 1396589, 14551212, 15530371, 15824106, 17095507, 17361108, 17386261, 18276582, 18396144, 18593881, 19237555, 19321444, 19838212, 20466538, 21448926, 22021906, 24662826, 16325401, 17192257, 17570665, 19690332, 20147522, 20360007, 21565702]
SKP2 (S-phase kinase-associated protein 2) inhibits CDK2 [HINT, HPRD, InnateDB, Lit-BM-17, SPIKE, Wang; PMID 10559858, 16979657, 22770219, 25852190, 26496610, 33536622, 33961781, 35271311, 37339624, 37400515, 7553852, 10386600, 15355997, 18604603, 19270695, 19686743, 20160477, 23455922, 23602568, 26186194, 9636170, 9858587, 16189514]
CCNH (Cyclin-H) inhibits CDK2 [ACSN, HINT, HPRD, IntAct, Lit-BM-17, RLIMS-P, Wang; PMID 11900249, 11959850, 12648680, 15703371, 16697054, 17386261, 17884153, 19667075, 19809470, 19847258, 7533895, 10393546, 11113184, 15530371, 26496610, 33961781, 8521818, 8647086, 9840943, 9464540, 26186194, 25788262]
CDC25A (M-phase inducer phosphatase 1) activates CDK2 [ACSN, Cui2007, DEPOD, HINT, HPRD, KEGG, Kinexus, REACH, Reactome, SIGNOR, SPIKE, Wang; PMID 1075565, 15279786, 17303408, 17568790, 17660363, 18073536, 18590585, 18786381, 7575488, 10454565, 1396589, 8617791, 16191191, 12388094, 15659558, 12411508, 22263797, 27485204, 11154267, 11602341, 16189514]
CDKN3 (Cyclin-dependent kinase inhibitor 3) activates (majority of sources) or inhibits CDK2 [ACSN, BioGRID, DEPOD, DIP, HINT, HPRD, IntAct, Kinexus, Lit-BM-17, SIGNOR, SPIKE; PMID 11355576, 12745075, 11463386, 15530371, 7569954, 24218572, 25852190, 33961781, 8127873, 8242750, 8242751, 9840943, 15671017, 26186194, 17145710, 18319725]
MNAT1 (CDK-activating kinase assembly factor MAT1) activates CDK2 [ACSN, Wang; PMID 11900249, 11959850, 12648680, 15703371, 16697054, 17386261, 17884153, 19667075, 19809470, 19847258, 7533895]
DDR1 (Epithelial discoidin domain-containing receptor 1) acts on CDK2 [dbPTM; PMID 1396589, 14597612, 16325401, 17095507, 17192257, 17570665, 19690332, 20147522, 20360007, 21565702]
SKP1 (S-phase kinase-associated protein 1) inhibits CDK2 [HINT, Lit-BM-17, Wang; PMID 16979657, 25852190, 26496610, 33961781, 37400515, 7553852, 23602568, 9636170]
SPDYA (Speedy protein A) activates CDK2 [BioGRID, HINT, HPRD, SIGNOR, Wang; PMID 12839962, 16951407, 19622356, 28666995, 34039995, 11980914, 33015044]
TP53 (Cellular tumor antigen p53) activates or inhibits CDK2 [Cui2007, HINT, HPRD, KEGG, Lit-BM-17, Wang; PMID 10884347, 19556892, 10348343, 10747897, 12064478, 25241761]
CDC25B (M-phase inducer phosphatase 2) activates CDK2 [HINT, Lit-BM-17, Reactome, SIGNOR; PMID 16191191, 7644510, 9840943, 26474275]
CDC6 (DNA replication factor CDC6) acts on CDK2 [ELM, HINT, HPRD, REACH; PMID 16707497, 10339564, 9889196, 19440053]
PCNA (DNA sliding clamp PCNA) activates CDK2 [BioGRID, Cui2007, DIP, HINT, HPRD, Wang; PMID 10930425, 12361598, 26496610, 33961781]
CABLES1 (CDK5 and ABL1 enzyme substrate 1) inhibits CDK2 [REACH, Reactome, SIGNOR, Sparser; PMID 11585773, 18794154, 25361894]
CDK2AP1 (Cyclin-dependent kinase 2-associated protein 1) inhibits CDK2 [HPRD, SIGNOR, SPIKE; PMID 10938106, 22427660, 16189514]
PGR (Progesterone receptor) activates CDK2 [Lit-BM-17, SIGNOR, Wang; PMID 15601848, 21447625, 11110801]
PPP2CA (Serine/threonine-protein phosphatase 2A catalytic subunit alpha isoform) acts on CDK2 [DEPOD, HINT; PMID 7569954, 10934208, 16191191]
AKT1 (RAC-alpha serine/threonine-protein kinase) activates CDK2 [HPRD, Kinexus, PhosphoSite, SIGNOR, Sparser, iPTMnet; PMID 18354084, 29665367]
CDC7 (Cell division cycle 7-related protein kinase) activates CDK2 [HINT, HPRD, Wang; PMID 10846177, 17927916]
CINP (Cyclin-dependent kinase 2-interacting protein) activates CDK2 [SPIKE; PMID 16082200, 19889979]
KAT2B (Histone acetyltransferase KAT2B) inhibits CDK2 [HINT, SPIKE, iPTMnet; PMID 19483727, 19773423]
LYN (Tyrosine-protein kinase Lyn) inhibits CDK2 [HPRD, REACH, RLIMS-P, SIGNOR, Sparser, iPTMnet; PMID 10432313, 8806683]
MAPK1 (Mitogen-activated protein kinase 1) activates CDK2 [HPRD, NetPath, PhosphoSite, SIGNOR, iPTMnet, phosphoELM; PMID 10962581, 12359725]
PPM1B (Protein phosphatase 1B) inhibits CDK2 [DEPOD, HPRD, SIGNOR; PMID 10934208, 20538721]
PRKCH (Protein kinase C eta type) acts on CDK2 [HPRD, PhosphoPoint, SPIKE; PMID 11175348, 16189514]
PRKCH (PRKCH upstream open reading frame 2) acts on CDK2 [HPRD, PhosphoPoint, SPIKE; PMID 11175348, 16189514]
CCNH+CDK7+MNAT1 complex activates CDK2 [SIGNOR; PMID 10085115]
CCNO (Cyclin-O) activates CDK2 [SIGNOR; PMID 25364462]
CDKN2A (Tumor suppressor ARF) inhibits CDK2 [SIGNOR; PMID 10022885]
CDKN2A (Cyclin-dependent kinase inhibitor 2A) inhibits CDK2 [SIGNOR; PMID 10022885]
CEP152 (Centrosomal protein of 152 kDa) activates CDK2 [SIGNOR; PMID 26297806]
CEP63 (Centrosomal protein of 63 kDa) activates CDK2 [SIGNOR; PMID 26297806]
CUL1 (Cullin-1) inhibits CDK2 [InnateDB, Wang; PMID 9736735]
GLI1 (Transcription activator GLI1) activates CDK2 [SPIKE; PMID 20647328]
KLHL6 (Kelch-like protein 6) inhibits CDK2 [SIGNOR; PMID 29720484]
LIG1 (DNA ligase 1) activates CDK2 [DIP, Wang; PMID 10930425]
PPM1A (Protein phosphatase 1A) inhibits CDK2 [DEPOD, SIGNOR; PMID 10934208]
PPP2CB (Serine/threonine-protein phosphatase 2A catalytic subunit beta isoform) acts on CDK2 [DEPOD; PMID 7569954]
PTP4A2 (Protein tyrosine phosphatase type IVA 2) activates CDK2 [SIGNOR, Wang; PMID 14643450]
PTPRG (Receptor-type tyrosine-protein phosphatase gamma) inhibits CDK2 [SIGNOR; PMID 25624455]
WDR62 (WD repeat-containing protein 62) activates CDK2 [SIGNOR; PMID 26297806]
Signalling regulators without a cited paper, each activates CDK2: ADRM1, HIPK1, HSPB1, IDE, PAAF1, PDGFA, PF4, PKMYT1, POMP, PSMA1, PSMA2, PSMA3, PSMA4, PSMA5, PSMA6, PSMA7, PSMA8, PSMB1, PSMB10, PSMB11, PSMB2, PSMB3, PSMB4, PSMB5, PSMB6, PSMB7, PSMB8, PSMB9, PSMC1, PSMC2, PSMC3, PSMC4, PSMC5, PSMC6, PSMD1, PSMD10, PSMD11, PSMD12, PSMD13, PSMD14, PSMD2, PSMD3, PSMD4, PSMD5, PSMD6, PSMD7, PSMD8, PSME1, PSME2, PSME3, PSME4, PSMF1, RAD23B, RHOA, SEM1, SLC10A2, SMURF1, SPDYC, TRIM25, TRIP12, UBE3A, UBE3C, UBQLN1, UBR1, UBXN1, UCHL5 [Wang]; MAPK14, MYC, RRAS2 [KEGG]; PRF1 [Cui2007, Wang]; PRKAA1 [PhosphoNetworks, Wang]
Signalling regulators without a cited paper, each inhibits CDK2: BMP7, CDKN1C, IRF1, RBX1, SP1, TGFB1 [Wang]; CDK4 [KEGG, Wang]; PSMD9 [Cui2007, Wang]
Signalling regulators without a cited paper, each acts on CDK2: MAPK3 [HPRD, PhosphoSite, iPTMnet, phosphoELM]
TP53 (Cellular tumor antigen p53) represses transcription of CDK2 [ExTRI, GEREDB, TRRUST, DoRothEA confidence D; PMID 10884347, 12732645, 15105561, 16155345, 16205645, 16942782, 17196522, 17530187, 19027820, 20840522, 22894933, 8622674]
MITF (Microphthalmia-associated transcription factor) induces transcription of CDK2 [PAZAR, TFactS, TRRUST, DoRothEA confidence A; PMID 15607961, 19067971, 1999537]
MYC (Myc proto-oncogene protein) induces transcription of CDK2 [ExTRI, NTNU.Curated, TRRUST, DoRothEA confidence D; PMID 12937171, 21384303, 8648097]
E2F4 (Transcription factor E2F4) induces transcription of CDK2 [DoRothEA-A, HTRIdb, PAZAR, RegNetwork, TRED, TRRUST, DoRothEA confidence A; PMID 17531812, 22447046]
IRF1 (Interferon regulatory factor 1) represses transcription of CDK2 [ARACNe-GTEx, ExTRI, GEREDB, TRRUST, DoRothEA confidence A; PMID 12732645, 22200613]
ARNT (Aryl hydrocarbon receptor nuclear translocator) represses transcription of CDK2 [SIGNOR, TRRUST, DoRothEA confidence D; PMID 21544813]
DDIT3 (DNA damage-inducible transcript 3 protein) induces transcription of CDK2 [TRRUST, DoRothEA confidence D; PMID 20017906]
DDIT3 (DDIT3 upstream open reading frame protein) induces transcription of CDK2 [TRRUST, DoRothEA confidence D; PMID 20017906]
E2F1 (Transcription factor E2F1) induces transcription of CDK2 [ExTRI, NTNU.Curated; PMID 22185819]
GLI1 (Transcription activator GLI1) induces transcription of CDK2 [ExTRI, NTNU.Curated, TRRUST, DoRothEA confidence D; PMID 20647328]
KAT2B (Histone acetyltransferase KAT2B) represses transcription of CDK2 [TRRUST; PMID 19525977]
ZBTB7A (Zinc finger and BTB domain-containing protein 7A) induces transcription of CDK2 [ExTRI, NTNU.Curated; PMID 22447046]
Transcription factors without a cited paper, each regulates transcription of CDK2: CEBPA [PAZAR, RegNetwork, TRED, DoRothEA confidence A]
hsa-miR-372-3p targets the mRNA of CDK2 [miRTarBase; PMID 21646351, 23479742]
hsa-miR-103a-3p targets the mRNA of CDK2 [miRTarBase; PMID 20886090]
hsa-miR-124-3p targets the mRNA of CDK2 [miRTarBase; PMID 19404929]
hsa-miR-200c targets the mRNA of CDK2 [miRTarBase; PMID 26248649]
hsa-miR-221 targets the mRNA of CDK2 [ncRDeathDB; PMID 25394488]
hsa-miR-221* targets the mRNA of CDK2 [ncRDeathDB; PMID 25394488]
hsa-miR-223-3p targets the mRNA of CDK2 [miRTarBase; PMID 24137330]
hsa-miR-29a-3p targets the mRNA of CDK2 [miRTarBase; PMID 25889078]
hsa-miR-302a-3p targets the mRNA of CDK2 [miRTarBase, ncRDeathDB; PMID 24861464]
hsa-miR-302a-5p targets the mRNA of CDK2 [ncRDeathDB; PMID 24861464]
hsa-miR-302d targets the mRNA of CDK2 [miRTarBase, miRecords; PMID 21062975]
hsa-miR-376a-3p targets the mRNA of CDK2 [miRTarBase; PMID 21556037]
hsa-miR-4448 targets the mRNA of CDK2 [ncRDeathDB; PMID 24861464]
hsa-miR-524-5p targets the mRNA of CDK2 [miRTarBase; PMID 24194606]
hsa-miR-5582-5p targets the mRNA of CDK2 [miRTarBase; PMID 27475256]
hsa-miR-638 targets the mRNA of CDK2 [miRTarBase; PMID 25451924]
hsa-miR-646 targets the mRNA of CDK2 [miRTarBase; PMID 37155307]
hsa-miR-885-5p targets the mRNA of CDK2 [miRTarBase; PMID 21233845]
microRNAs without a cited paper, each targets the mRNA of CDK2: hsa-miR-16 [miR2Disease]
6918852 inhibits CDK2 [SIGNOR; PMID 22037378]
Small molecules without a cited paper, each acts on CDK2: 11354606, 30323, 36314, 5743 [CancerDrugsDB]
Dephosphorylation at Thr14 by CDC25A [DEPOD, SIGNOR; PMID 10454565, 1396589, 8617791, 12411508, 22263797]
Phosphorylation at Thr14 by CDC25A [SIGNOR; PMID 10454565, 12411508, 22263797]
Dephosphorylation at Tyr15 by CDC25A [DEPOD, SIGNOR; PMID 10454565, 1396589, 8617791]; PTPRG [SIGNOR; PMID 25624455]
Phosphorylation at Tyr15 by WEE1 [HPRD, KEA, PhosphoSite, REACH, RLIMS-P, Reactome, SIGNOR, Sparser, dbPTM, phosphoELM; PMID 16497976, 17016520, 17389395, 18212344, 18452278, 18691976, 19664994, 7743995, 12912980, 12972555, 1396589, 15144186, 15302935, 15659558, 10896159, 11029659, 11585773, 16177568, 20462953, 20465818, 21900495, 22999936, 24419005, 24927813, 25361894, 25458954, 30266203, 31760882, 33335095, 17095507, 17192257, 18083107, 19369195, 19534553, 19690332]; CDC25A [KEA, REACH, Reactome, SIGNOR; PMID 15659558, 10454565, 27485204]; LYN [REACH, RLIMS-P, SIGNOR, Sparser; PMID 8806683]; PTPRG [SIGNOR; PMID 25624455]
Phosphorylation at Tyr19 by CDK2 [HPRD, KEA, PhosphoSite, phosphoELM; PMID 16497976, 17192257]
Phosphorylation at Thr39 by AKT1 [HPRD, KEA, PhosphoSite, SIGNOR, Sparser; PMID 18354084, 29665367]
Phosphorylation at Ser46 by CDK7 [HPRD, PhosphoSite]
Dephosphorylation at Thr160 by CDKN3 [DEPOD, SIGNOR; PMID 11463386, 15530371, 7569954]; PPP2CA [DEPOD; PMID 7569954]; PPP2CB [DEPOD; PMID 7569954]; PPM1A [DEPOD; PMID 10934208]; PPM1B [DEPOD; PMID 10934208]
Phosphorylation at Thr160 by CDK7 [HPRD, KEA, PhosphoSite, REACH, RLIMS-P, SIGNOR, Sparser, dbPTM, phosphoELM; PMID 14597612, 18452278, 18767875, 20068231, 10085115, 11113184, 11532001, 15302935, 15671017, 8393783, 8443411, 93010995, 11840777, 14551212, 19056339, 25271736, 25788262, 7880532, 8069918, 9244189, 1396589, 16325401, 17095507, 17192257, 17570665, 19690332, 20147522, 20360007, 21565702]; CDK20 [HPRD, KEA, PhosphoSite, REACH, RLIMS-P, SIGNOR, Sparser, dbPTM, phosphoELM; PMID 14597612, 18452278, 18767875, 20068231, 10085115, 11113184, 11532001, 15302935, 15671017, 8393783, 8443411, 93010995, 11840777, 14551212, 19056339, 25271736, 25788262, 7880532, 8069918, 9244189, 1396589, 16325401, 17095507, 17192257, 17570665, 19690332, 20147522, 20360007, 21565702]; DDR1 [HPRD, KEA, PhosphoSite, REACH, RLIMS-P, SIGNOR, Sparser, dbPTM, phosphoELM; PMID 14597612, 18452278, 18767875, 20068231, 10085115, 11113184, 11532001, 15302935, 15671017, 8393783, 8443411, 93010995, 11840777, 14551212, 19056339, 25271736, 25788262, 7880532, 8069918, 9244189, 1396589, 16325401, 17095507, 17192257, 17570665, 19690332, 20147522, 20360007, 21565702]; CDKN3 [KEA, SIGNOR; PMID 15671017, 11463386]; CDK2 [HPRD, KEA, PhosphoSite, RLIMS-P, SIGNOR, phosphoELM; PMID 15671017, 17361108]; CCNH [RLIMS-P, SIGNOR; PMID 25788262, 10085115]; MNAT1 [RLIMS-P, SIGNOR; PMID 25788262, 10085115]; MAPK1 [HPRD, PhosphoSite, SIGNOR, phosphoELM; PMID 12359725]; MAPK3 [HPRD, PhosphoSite, phosphoELM]
Phosphorylation at Thr165 by CDK7 [PhosphoSite]
Phosphorylation at Tyr168 by CDK7 [PhosphoSite]
Phosphorylation at Tyr179 by CDK7 [KEA; PMID 11959850]
Binding partners, no direction known: CCNB1 [BioGRID, HINT, Wang; PMID 10995390, 17495531, 25852190, 26496610, 33961781, 35271311, 7799941, 8397207]; CCND2 [HINT, IntAct, Lit-BM-17; PMID 33961781, 9840943, 26186194, 9178893]; CHAF1A [HPRD, SPIKE; PMID 16826239]; ETS1 [KEGG]; H1-0 [BioGRID, HINT; PMID 16365885, 17224799, 19829063, 12383116, 12800980, 12949733, 12970441, 15147269, 16985050, 17361108, 18719096, 23543736]; IKBKG [InnateDB, IntAct, Lit-BM-17; PMID 20098747]; MAPK15 [HINT, IntAct; PMID 25852190, 33961781]; PPP1CC [Lit-BM-17, SPIKE; PMID 17274640, 17145710]; SORT1 [HINT, SPIKE; PMID 17353931, 26496610, 17145710]

Intercellular roles and location: intracellular, receptor
SIGNOR pathways: Adipogenesis
NetPath pathways: Advanced glycation end-products (AGE/RAGE); B cell receptor (BCR); Epidermal growth factor receptor (EGFR); Fibroblast growth factor-1 (FGF1); Inhibitor of differentiation (ID); Interleukin-2 (IL-2); Kit Receptor; Notch; Oncostatin-M (OSM); Thyroid-stimulating hormone (TSH); Transforming growth factor beta (TGF-beta) receptor